MNXR123157: reaction in the MetaNetX namespace

Reaction: DNA containing a recognition site (MNXM11425) + H2O (WATER) = cleaved DNA (MNXM16741)
Not balanced or not checked.
Compounds:
- DNA containing a recognition site (MNXM11425; metacycM:DNA-With-Recognition-Site)
- H2O (WATER; mnx:WATER), H2O, charge 0, SMILES [H]O[H]
- cleaved DNA (MNXM16741; metacycM:Cleaved-DNA)

The same reaction in each source database:
- ModelSEED rxn45094: H2O + DNA-With-Recognition-Site = Cleaved-DNA
